SNRPGP2 (Homo sapiens): relations recorded in Comparative Toxicogenomics Database
Pathway Commons computed the links between genes from records about chemicals. Many just mean that two genes share a chemical or a treatment in the cited papers.

SNRPGP2 has its expression controlled by NAT10 [PMID 35877022].
SNRPGP2 is affected by chloropicrin [PMID 26352163]; ethanol [PMID 29432896]; sodium arsenite [PMID 34032870].